EC 5.3.2.6: 2-hydroxymuconate tautomerase (BRENDA) (part 1 of 2)
Reaction: (2Z,4E)-2-hydroxyhexa-2,4-dienedioate = (3E)-2-oxohex-3-enedioate
Class: Isomerases > Intramolecular oxidoreductases > Interconverting keto- and enol-groups
Synonyms: 4-OT, 4-oxalocrotonate tautomerase, 4-oxalocrotonate tautomerase I, 4-oxalocrotonate tautomerase II, 4OT, AfDmpI, D-4-oxalocrotonate tautomerase, HpDmpI, L-4-oxalocrotonate tautomerase, OCA, PRAC, TomN, xylH, YwhB
KEGG pathways: Benzoate degradation; Microbial metabolism in diverse environments; Phenylalanine metabolism; Tyrosine metabolism
BRENDA pathways: aerobic toluene degradation; phenol degradation
MetaCyc pathways: 2,2'-dihydroxybiphenyl degradation; 2,3-dihydroxybenzoate degradation; 3-chlorocatechol degradation III (meta pathway); 4-amino-3-hydroxybenzoate degradation; 4-chloronitrobenzene degradation; carbazole degradation; catechol degradation to 2-hydroxypentadienoate II; fluorene degradation I; orthanilate degradation; protocatechuate degradation III (para-cleavage pathway)

Kasai, D.; Fujinami, T.; Abe, T.; Mase, K.; Katayama, Y.; Fukuda, M.; Masai, E. Uncovering the protocatechuate 2,3-cleavage pathway genes (2009), J. Bacteriol., 191, 6758-6768.
Organisms: Paenibacillus sp.
Protein: praC (C4TP07) (formerly Bacillus macerans, gene praC)
Natural substrates and products: 2-hydroxymuconate -> 4-oxalocrotonate
Function: metabolism (the enzyme is involved in the degradation of 4-hydroxybenzoate via the protocatechuate 2,3-cleavage pathway, overview)
Source tissue: cell culture (strain JJ-1b is able to grow on 4-hydroxybenzoate as a sole source of carbon and energy)
pH optimum: 7.3 (assay at)
Temperature optimum: 35 °C (assay at)
Cloning: gene praC, DNA and amino acid sequence determination and analysis, expression in Escherichia coli BL21(DE3)
Names used: 4-oxalocrotonate tautomerase; OCA; PRAC

Subramanya, H.S.; Roper, D.I.; Dauter, Z.; Dodson, E.J.; Davies, G.J.; Wilson, K.S.; Wigley, D.B. Enzymatic ketonization of 2-hydroxymuconate: specificity and mechanism investigated by the crystal structures of two isomerases (1996), Biochemistry, 35, 792-802.
Organisms: Pseudomonas sp., Pseudomonas sp. CF 600
Protein: dmpI (P49172) [Pseudomonas sp., Pseudomonas sp. CF 600]
Reaction and mechanism: (2Z,4E)-2-hydroxyhexa-2,4-dienedioate = (3E)-2-oxohex-3-enedioate (substrate specificity and one-base molecular mechanism, overview) [Pseudomonas sp.]
Substrates and products: substrate specificity, overview [Pseudomonas sp., Pseudomonas sp. CF 600]
Subunits: hexamer (subunits are arranged with 32 symmetry) [Pseudomonas sp.]; monomeric and dimeric structure comparison of 4-oxalocrotonate tautomerase with monomeric 5-carboxymethyl-2-hydroxymuconate isomerase, overview. The region of greatest similarity between the two enzymes is a large pocket that is proposed to be the active site [Pseudomonas sp.]
Crystal structure: 4-OT from 80% saturated ammonium sulfate solution containing 100 mM HEPES, pH 7.5, and 1% PEG 200, 20°C, X-ray diffraction structure determination and analysis at 1.9-2.8 A resolution, heavy etal derivatization by soaking the crystals for 4 h in crystallization solution containing 2 mM K2PtCl4 [Pseudomonas sp.]
Names used: 4-OT [Pseudomonas sp.]; 4-oxalocrotonate tautomerase [Pseudomonas sp.]

Stivers, J.; Abeygunawardana, C.; Mildvan, A.; Hajipour, G.; Whitman, C.; Chen, L. Catalytic role of the amino-terminal proline in 4-oxalocrotonate tautomerase: affinity labeling and heteronuclear NMR studies (1996), Biochemistry, 35, 803-813.
Organisms: Pseudomonas sp., Pseudomonas sp. CF 600
Substrates and products: 4-oxalocrotonate tautomerase catalyzes the isomerization of unsaturated 2-oxo acids, converting unconjugated ketones to the conjugated isomers via a dienolic intermediate [Pseudomonas sp., Pseudomonas sp. CF 600]
Inhibitors (-): 3-Bromopyruvate (a active-site-directed irreversible inhibitor, modification of three active sites per hexamer abolishes essentially all activity of the hexamer, pH dependence of inactivation) [Pseudomonas sp.]
Function: malfunction (modification by 3-bromopyruvate of three active sites per hexamer abolishes essentially all activity of the hexamer, spectrocopic and sequence analysis of labeled peptides, overview) [Pseudomonas sp.]
Subunits: hexamer [Pseudomonas sp.]
pH optimum: 6.75 (assay at) [Pseudomonas sp.]
Temperature optimum: 23 °C (assay at) [Pseudomonas sp.]
Names used: 4-OT [Pseudomonas sp.]; 4-oxalocrotonate tautomerase [Pseudomonas sp.]

Harris, T.K.; Czerwinski, R.M.; Johnson, W.H.; Legler, P.M.; Abeygunawardana, C.; Massiah, M.A.; Stivers, J.T.; Whitman, C.P.; Mildvan, A.S. Kinetic, stereochemical, and structural effects of mutations of the active site arginine residues in 4-oxalocrotonate tautomerase (1999), Biochemistry, 38, 12343-12357.
Organisms: Pseudomonas putida, Pseudomonas putida mt-2 / ATCC 33015 / DSM 3931 / NCIB 12182 / NCIMB 12182
Reaction and mechanism: (2Z,4E)-2-hydroxyhexa-2,4-dienedioate = (3E)-2-oxohex-3-enedioate (catalytic reaction mechanism, detailed overview) [Pseudomonas putida]
Natural substrates and products: 2-oxo-4-hexenedioate -> 2-oxo-3-hexenedioate (isomerization of unconjugated 2-oxo acids such as 2-oxo-4-hexenedioate, to its conjugated isomer via dienol intermediate 2-hydroxy-2,4-hexadienedioate, i.e. 2-hydroxymuconate) [Pseudomonas putida, Pseudomonas putida mt-2 / ATCC 33015 / DSM 3931 / NCIB 12182 / NCIMB 12182]
Substrates and products: 2-hydroxy-2,4-hexadienedioate -> 2-oxo-3-hexenedioate [Pseudomonas putida, Pseudomonas putida mt-2 / ATCC 33015 / DSM 3931 / NCIB 12182 / NCIMB 12182]
Inhibitors (-): 2-Oxo-3-pentynoate (mechanism-based inhibitor) [Pseudomonas putida]
KM: steady-state kinetics, overview [Pseudomonas putida]; 0.18 mM for 2-hydroxy-2,4-hexadienedioate (pH 7.3, 23°C, wild-type enzyme) [Pseudomonas putida]; 0.29 mM for 2-hydroxy-2,4-hexadienedioate (pH 7.3, 23°C, mutant R11A/R39A) [Pseudomonas putida]; 0.29 mM for 2-hydroxy-2,4-hexadienedioate (pH 7.3, 23°C, mutant R39A) [Pseudomonas putida]; 0.47 mM for 2-hydroxy-2,4-hexadienedioate (pH 7.3, 23°C, mutant R39Q) [Pseudomonas putida]; 1.11 mM for 2-hydroxy-2,4-pentadienoate (pH 7.3, 23°C, mutant R11A) [Pseudomonas putida]; 1.11 mM for 2-hydroxy-2,4-pentadienoate (pH 7.3, 23°C, wild-type enzyme) [Pseudomonas putida]; 1.6 mM for 2-hydroxy-2,4-hexadienedioate (pH 7.3, 23°C, mutant R11A) [Pseudomonas putida]
kcat: 0.4 s-1 for 2-hydroxy-2,4-hexadienedioate (below, pH 7.3, 23°C, mutant R11A/R39A) [Pseudomonas putida]; 0.4 s-1 for 2-hydroxy-2,4-pentadienoate (pH 7.3, 23°C, wild-type enzyme) [Pseudomonas putida]; 1 s-1 for 2-hydroxy-2,4-pentadienoate (pH 7.3, 23°C, mutant R11A) [Pseudomonas putida]; 2-8 s-1 for 2-hydroxy-2,4-hexadienedioate (pH 7.3, 23°C, mutant R39A) [Pseudomonas putida]; 9 s-1 for 2-hydroxy-2,4-hexadienedioate (pH 7.3, 23°C, mutant R39Q) [Pseudomonas putida]; 40 s-1 for 2-hydroxy-2,4-hexadienedioate (pH 7.3, 23°C, mutant R11A) [Pseudomonas putida]; 3500 s-1 for 2-hydroxy-2,4-hexadienedioate (pH 7.3, 23°C, wild-type enzyme) [Pseudomonas putida]
kcat/KM: 0.36 mM-1 s-1 for 2-hydroxy-2,4-pentadienoate (pH 7.3, 23°C, wild-type enzyme) [Pseudomonas putida]; 0.9 mM-1 s-1 for 2-hydroxy-2,4-pentadienoate (pH 7.3, 23°C, mutant R11A) [Pseudomonas putida]; 19 mM-1 s-1 for 2-hydroxy-2,4-hexadienedioate (pH 7.3, 23°C, mutant R39Q) [Pseudomonas putida]; 25 mM-1 s-1 for 2-hydroxy-2,4-hexadienedioate (pH 7.3, 23°C, mutant R11A) [Pseudomonas putida]; 97 mM-1 s-1 for 2-hydroxy-2,4-hexadienedioate (pH 7.3, 23°C, mutant R39A) [Pseudomonas putida]; 12000 mM-1 s-1 for 2-hydroxy-2,4-hexadienedioate (pH 7.3, 23°C, mutant R11A/R39A) [Pseudomonas putida]; 19000 mM-1 s-1 for 2-hydroxy-2,4-hexadienedioate (pH 7.3, 23°C, wild-type enzyme) [Pseudomonas putida]
Function: metabolism (the enzyme is part of a degradative pathway that converts various aromatic hydrocarbons to intermediates in the Krebs cycle) [Pseudomonas putida]; structure-function relationship, spectroscopic NMR analysis, detailed overview. Three arginine residues, Arg11, Arg39, and Arg61, are localized in the active site of 4-oxalocrotonate tautomerase. Importance of Arg11 in properly orienting the dicarboxylate substrate by interacting with the charged 6-carboxylate group. Arg39 interacts with the 1-carboxylate and the 2-keto group of the substrate to promote carbonyl polarization and catalysis, while Pro-1 transfers protons from C-3 to C-5. Arg61 does not play a significant role in either substrate binding or catalysis [Pseudomonas putida]
Variants: R11A (site-directed mutagenesis, no kinetic effects of the R11A mutation, the stereoselectivity of the R11A-catalyzed protonation at C-5 of the dicarboxylate substrate decreases, while the stereoselectivity of protonation at C-3 of the monocarboxylate substrate increases in comparison with wild-type 4-OT) [Pseudomonas putida]; R11A/R39A (site-directed mutagenesis, inactive mutant) [Pseudomonas putida]; R39A (site-directed mutagenesis, with 2-hydroxymuconate the R39A mutant shows decreased kcat by 125fold and increased Km by 1.5fold) [Pseudomonas putida]; R39Q (site-directed mutagenesis, with 2-hydroxymuconate the R39Q mutant shows decreased kcat by 389fold and increased Km by 2.6fold, only the tight binding sites function catalytically in the R39Q mutant, structural changes in the R39Q mutant were mainly in the beta-hairpin from residues 50 to 57 which covers the active site) [Pseudomonas putida]; R61A (site-directed mutagenesis, Arg61 mutation does not affect either substrate binding or catalysis) [Pseudomonas putida]
Subunits: structure-function relationship, NMR analysis, overview [Pseudomonas putida]
pH optimum: 7.3 (assay at) [Pseudomonas putida]
Temperature optimum: 23 °C (assay at) [Pseudomonas putida]
Cloning: overexpression of wild-type and mutants in Escherichia coli strain BL21(DE3)pLysS, subcloning in Escherichia coli strain JM109 [Pseudomonas putida]
Purification: recombinant wild-type and mutants from Escherichia coli strain BL21(DE3)pLysS to homogeneity [Pseudomonas putida]
Names used: 4-oxalocrotonate tautomerase [Pseudomonas putida]

Azurmendi, H.F.; Miller, S.G.; Whitman, C.P.; Mildvan, A.S. Half-of-the-sites binding of reactive intermediates and their analogues to 4-oxalocrotonate tautomerase and induced structural asymmetry of the enzyme (2005), Biochemistry, 44, 7725-7737.
Organisms: Pseudomonas putida
Substrates and products: 2-oxo-4-hexenedioate <=> 2-oxo-3-hexenedioate (the enzyme converts the unconjugated enone to the conjugated enone via a dienolic intermediate 2-hydroxymuconate, Pro1 serves as the general base, and both Arg11 and Arg39 function in substrate binding and catalysis in an otherwise hydrophobic active site. Anticooperativity during catalysis)
Inhibitors (-): (2E)-2-fluoro-2,4-pentadienoate; (2E)-fluoromuconate (a dicarboxylate competitive inhibitor, shows substoichiometric binding to 3 +/- 1 sites per hexamer); (2Z)-2-fluoro-2,4-pentadienoate; although 4-OT exhibits no structural asymmetry either by X-ray or by NMR, inactivation by two affinity labels shows half-site stoichiometry
Ki: 0.045 mM for (2E)-fluoromuconate (pH and temperature not specified in the publication)
KM: 4-OT exhibits hyperbolic kinetics and shows anticooperativity during catalysis
Function: structure-function relationship and kinetic analysis, detailed overview
Variants: R39Q (titration with cis,cis-muconate shows negative cooperativity)
Subunits: homohexamer
Names used: 4-OT; 4-oxalocrotonate tautomerase

Poelarends, G.J.; Almrud, J.J.; Serrano, H.; Darty, J.E.; Johnson, W.H.; Hackert, M.L.; Whitman, C.P. Evolution of enzymatic activity in the tautomerase superfamily: mechanistic and structural consequences of the L8R mutation in 4-oxalocrotonate tautomerase (2006), Biochemistry, 45, 7700-7708.
Organisms: Pseudomonas putida, Pseudomonas putida mt-2 / ATCC 33015 / DSM 3931 / NCIB 12182 / NCIMB 12182
Natural substrates and products: 2-hydroxymuconate -> 2-oxo-3-hexenedioate (ketonization) [Pseudomonas putida, Pseudomonas putida mt-2 / ATCC 33015 / DSM 3931 / NCIB 12182 / NCIMB 12182]; 2-oxo-4-hexenedioate -> 2-oxo-3-hexenedioate (via dienol intermediate 2-hydroxymuconate) [Pseudomonas putida, Pseudomonas putida mt-2 / ATCC 33015 / DSM 3931 / NCIB 12182 / NCIMB 12182]
KM: steady-state kinetics of wild-type and mutant 4-OTs for trans-3-chloroacrylic acid dehalogenase activity, pH 8.2, 23°C, overview [Pseudomonas putida]; 0.017 mM for 2-hydroxymuconate (mutant 4-OT L8R, pH 7.3, 23°C) [Pseudomonas putida]; 0.027 mM for 2-hydroxymuconate (mutant 4-OT L8R/I52E, pH 7.3, 23°C) [Pseudomonas putida]; 0.062 mM for 2-hydroxymuconate (mutant 4-OT I52E, pH 7.3, 23°C) [Pseudomonas putida]; 0.18 mM for 2-hydroxymuconate (wild-type 4-OT, pH 7.3, 23°C) [Pseudomonas putida]
kcat: 0.3 s-1 for 2-hydroxymuconate (mutant 4-OT L8R/I52E, pH 7.3, 23°C) [Pseudomonas putida]; 32 s-1 for 2-hydroxymuconate (mutant 4-OT I52E, pH 7.3, 23°C) [Pseudomonas putida]; 61 s-1 for 2-hydroxymuconate (mutant 4-OT L8R, pH 7.3, 23°C) [Pseudomonas putida]; 3500 s-1 for 2-hydroxymuconate (wild-type 4-OT, pH 7.3, 23°C) [Pseudomonas putida]
kcat/KM: 11 mM-1 s-1 for 2-hydroxymuconate (mutant 4-OT L8R/I52E, pH 7.3, 23°C) [Pseudomonas putida]; 520 mM-1 s-1 for 2-hydroxymuconate (mutant 4-OT I52E, pH 7.3, 23°C) [Pseudomonas putida]; 3600 mM-1 s-1 for 2-hydroxymuconate (mutant 4-OT L8R, pH 7.3, 23°C) [Pseudomonas putida]; 19000 mM-1 s-1 for 2-hydroxymuconate (wild-type 4-OT, pH 7.3, 23°C) [Pseudomonas putida]
Function: malfunction (introduction of polar residues into the active site produces significant decreases in kcat and Km) [Pseudomonas putida]
Variants: alphaI52E (site-directed mutagenesis, active site mutant,the mutant shows improved trans-3-chloroacrylic acid dehalogenase activity with a 36fold increase in kcat/Km, largely due to a 110fold decrease in Km, and diminished 4-oxalocrotonate tautomerase activity. The negatively charged group may hinder the formation of the enolate intermediate and may contribute to a decrease in kcat) [Pseudomonas putida]; alphaL8R (site-directed mutagenesis, active site mutant, the mutant shows improved trans-3-chloroacrylic acid dehalogenase activity with a 50fold increase in kcat/Km, primarily from an 8.8fold increase in kcat, and diminished 4-oxalocrotonate tautomerase activity with a 5fold decrease in kcat/Km. The increased CaaD activity of L8R-4-OT does not substantially diminish the original 4-OT activity) [Pseudomonas putida]; alphaL8R/I52E (site-directed mutagenesis, active site mutant, the mutant shows improved trans-3-chloroacrylic acid dehalogenase activity with a 32fold increase in kcat/Km, largely due to a 23fold decrease in Km, and diminished 4-oxalocrotonate tautomerase activity with a 1700fold decrease in kcat/Km) [Pseudomonas putida]
Subunits: structure determinatin and analysis by NMR of wild-type and mutant L8R 4-OTs, overview [Pseudomonas putida]
pH optimum: 7.3 (4-oxalocrotonate tautomerase assay at) [Pseudomonas putida]
Temperature optimum: 23 °C (assay at) [Pseudomonas putida]
Cloning: overexpression of wild-type and mutant enzymes in Escherichia coli strain BL21-Gold(DE3) [Pseudomonas putida]
Purification: recombinant wild-type and mutant enzymes from Escherichia coli strain BL21-Gold(DE3) to over 95% purity [Pseudomonas putida]
Names used: 4-OT [Pseudomonas putida]; 4-oxalocrotonate tautomerase [Pseudomonas putida]

Wang, S.; Johnson Jr., W.; Czerwinski, R.; Stamps, S.; Whitman, C. Kinetic and stereochemical analysis of YwhB, a 4-oxalocrotonate tautomerase homologue in Bacillus subtilis: Mechanistic implications for the YwhB- and 4-oxalocrotonate tautomerase-catalyzed reactions (2007), Biochemistry, 46, 11919-11929.
Organisms: Bacillus subtilis, Pseudomonas putida, Pseudomonas putida mt-2 / ATCC 33015 / DSM 3931 / NCIB 12182 / NCIMB 12182
Natural substrates and products: 2-hydroxy-2,4-pentadienoate -> 2-oxopent-3-enoic acid [Bacillus subtilis]; 2-oxo-4-hexenedioate -> 2-oxo-3-hexenedioate (via the intermediate 2-hydroxy-2,4-hexadienedioate, i.e. 2-hydroxymuconate) [Pseudomonas putida, Pseudomonas putida mt-2 / ATCC 33015 / DSM 3931 / NCIB 12182 / NCIMB 12182]; phenylenolpyruvate -> phenylpyruvate [Bacillus subtilis]
Substrates and products: (2Z,4E)-2-hydroxyhexa-2,4-dienedioate -> (2E)-5-oxohex-2-enedioate (1,3- and 1,5-keto-enol tautomerization reactions are observed for 2-hydroxy-2,4-hexadienedioate. YwhB converts it to the 3S isomer of 2-oxo-4-hexenedioate in a highly stereoselective manner; product: main product) [Bacillus subtilis]; 2-hydroxy-2,4-hexadienedioate -> 2-oxo-3,4-hexenedioate (4-OT with 2-hydroxy-2,4-hexadienedioate in D2O results in a racemic mixture of 2-oxo-[3-2H]-4-hexenedioate, suggesting that 4-OT may not catalyze a 1,3-keto-enol tautomerization reaction using this dienol) [Pseudomonas putida, Pseudomonas putida mt-2 / ATCC 33015 / DSM 3931 / NCIB 12182 / NCIMB 12182]; ketonization of two monoacid substrates, 2-hydroxy-2,4-pentadienoate and phenylenolpyruvate, produces a mixture of stereoisomers, 2-keto-3-[2H]-4-pentenoate and 3-[2H]-phenylpyruvate, where the (3R)-isomers predominate [Pseudomonas putida, Pseudomonas putida mt-2 / ATCC 33015 / DSM 3931 / NCIB 12182 / NCIMB 12182]; YwhB has a relatively non-specific 1,3- and 1,5-keto-enol tautomerase activity, converting 2-hydroxy-2,4-pentadienoate to 2-oxo-4-pentenoate, and phenylenolpyruvate to phenylpyruvate. But YwhB is a more efficient 1,3-keto-enol tautomerase than it is a 1,5-keto-enol tautomerase, and residues Pro-1 and Arg-11 are critical residues for these two activities [Bacillus subtilis]
Function: malfunction (covalent modification of Pro-1 by 3-bromopropiolate inactivates YwhB, implicating Pro-1 as a critical catalytic residue in the conversion of phenylenolpyruvate to phenylpyruvate) [Bacillus subtilis]
Variants: P1A (site-directed mutagenesis, inactive mutant) [Bacillus subtilis]; R11A (site-directed mutagenesis, inactive mutant) [Bacillus subtilis]
Subunits: hexamer [Bacillus subtilis, Pseudomonas putida]
pH optimum: 7.3 (assay at) [Bacillus subtilis, Pseudomonas putida]
Temperature optimum: 23 °C (assay at) [Bacillus subtilis, Pseudomonas putida]
Cloning: expression of wild-type and mutant YwhBs in Escherichia coli strain BL21(DE3)pLysS [Bacillus subtilis]
Purification: recombinant wild-type and mutant YwhBs from Escherichia coli strain BL21(DE3)pLysS [Bacillus subtilis]
Names used: 4-OT [Pseudomonas putida]; 4-oxalocrotonate tautomerase [Bacillus subtilis, Pseudomonas putida]; YwhB [Bacillus subtilis]

Burks, E.A.; Fleming, C.D.; Mesecar, A.D.; Whitman, C.P.; Pegan, S.D. Kinetic and structural characterization of a heterohexamer 4-oxalocrotonate tautomerase from Chloroflexus aurantiacus J-10-fl: implications for functional and structural diversity in the tautomerase superfamily (2010), Biochemistry, 49, 5016-5027.
Organisms: Chloroflexus aurantiacus, Chloroflexus aurantiacus J-10-fl
Protein: Caur_1354 (A9W9U6) (two isozymes) [Chloroflexus aurantiacus, Chloroflexus aurantiacus J-10-fl]
Natural substrates and products: 2-hydroxy-2,4-hexadienedioate <=> 2-oxo-3-hexenedioate (i.e. 2-hydroxymuconate) [Chloroflexus aurantiacus, Chloroflexus aurantiacus J-10-fl]
Substrates and products: 2-hydroxy-2,4-hexadienedioate <=> 2-oxo-3-hexenedioate (i.e. 2-hydroxymuconate, the enzyme catalyzes the conversion of 2-hydroxy-2,4-hexadienedioate (or 2-hydroxymuconate) to 2-oxo-3-hexenedioate, where Pro-1 functions as a general base and shuttles a proton from the 2-hydroxyl group of the substrate to the C-5 position of the product. hh4-OT requires the amino-terminal proline and two arginines for the conversion of 2-hydroxymuconate to the product) [Chloroflexus aurantiacus, Chloroflexus aurantiacus J-10-fl]; hh4-OT does not exhibit the low-level activity of another tautomerase superfamily member, the heterohexamer trans-3-chloroacrylic acid dehalogenase, no activity with trans-3-chloroacrylic acid [Chloroflexus aurantiacus, Chloroflexus aurantiacus J-10-fl]; phenylenolpyruvate <=> phenylpyruvate [Chloroflexus aurantiacus, Chloroflexus aurantiacus J-10-fl]
KM: 0.017 mM for 2-hydroxy-2,4-hexadienedioate (pH 7.3, 24°C, recombinant hh4-OT mutant betaP1A) [Chloroflexus aurantiacus]; 0.063 mM for phenylenolpyruvate (pH 7.3, 24°C, recombinant hh4-OT mutant betaP1A) [Chloroflexus aurantiacus]; 0.069 mM for 2-hydroxy-2,4-hexadienedioate (pH 7.3, 24°C, recombinant hh4-OT mutant betaR11A) [Chloroflexus aurantiacus]; 0.07 mM for 2-hydroxy-2,4-hexadienedioate (pH 7.3, 24°C, recombinant wild-type hh4-OT) [Chloroflexus aurantiacus]; 0.121 mM for phenylenolpyruvate (pH 7.3, 24°C, recombinant wild-type hh4-OT) [Chloroflexus aurantiacus]; 0.135 mM for 2-hydroxy-2,4-hexadienedioate (pH 7.3, 24°C, recombinant hh4-OT mutant betaR39A) [Chloroflexus aurantiacus]; 0.143 mM for phenylenolpyruvate (pH 7.3, 24°C, recombinant hh4-OT mutant alphaR12A) [Chloroflexus aurantiacus]; 0.152 mM for phenylenolpyruvate (pH 7.3, 24°C, recombinant hh4-OT mutant alphaR40A) [Chloroflexus aurantiacus]; 0.159 mM for phenylenolpyruvate (pH 7.3, 24°C, recombinant hh4-OT mutant betaR39A) [Chloroflexus aurantiacus]; 0.198 mM for phenylenolpyruvate (pH 7.3, 24°C, recombinant hh4-OT mutant betaR11A) [Chloroflexus aurantiacus]; 0.345 mM for 2-hydroxy-2,4-hexadienedioate (pH 7.3, 24°C, recombinant hh4-OT mutant alphaR40A) [Chloroflexus aurantiacus]; 1.033 mM for 2-hydroxy-2,4-hexadienedioate (pH 7.3, 24°C, recombinant hh4-OT mutant alphaR12A) [Chloroflexus aurantiacus]
kcat: 0.2 s-1 for phenylenolpyruvate (pH 7.3, 24°C, recombinant hh4-OT mutant betaP1A) [Chloroflexus aurantiacus]; 0.6 s-1 for phenylenolpyruvate (pH 7.3, 24°C, recombinant hh4-OT mutant alphaR12A) [Chloroflexus aurantiacus]; 3-6 s-1 for 2-hydroxy-2,4-hexadienedioate (pH 7.3, 24°C, recombinant hh4-OT mutant betaP1A) [Chloroflexus aurantiacus]; 11 s-1 for phenylenolpyruvate (pH 7.3, 24°C, recombinant hh4-OT mutant betaR39A) [Chloroflexus aurantiacus]; 13 s-1 for phenylenolpyruvate (pH 7.3, 24°C, recombinant wild-type hh4-OT) [Chloroflexus aurantiacus]; 17 s-1 for phenylenolpyruvate (pH 7.3, 24°C, recombinant hh4-OT mutant betaR11A) [Chloroflexus aurantiacus]; 43 s-1 for 2-hydroxy-2,4-hexadienedioate (pH 7.3, 24°C, recombinant hh4-OT mutant alphaR12A) [Chloroflexus aurantiacus]; 44 s-1 for phenylenolpyruvate (pH 7.3, 24°C, recombinant hh4-OT mutant alphaR40A) [Chloroflexus aurantiacus]; 65 s-1 for 2-hydroxy-2,4-hexadienedioate (pH 7.3, 24°C, recombinant hh4-OT mutant alphaR40A) [Chloroflexus aurantiacus]; 733 s-1 for 2-hydroxy-2,4-hexadienedioate (pH 7.3, 24°C, recombinant hh4-OT mutant betaR39A) [Chloroflexus aurantiacus]; 3000 s-1 for 2-hydroxy-2,4-hexadienedioate (pH 7.3, 24°C, recombinant wild-type hh4-OT) [Chloroflexus aurantiacus]; 3500 s-1 for 2-hydroxy-2,4-hexadienedioate (pH 7.3, 24°C, recombinant hh4-OT mutant betaR11A) [Chloroflexus aurantiacus]
kcat/KM: 3.2 mM-1 s-1 for phenylenolpyruvate (pH 7.3, 24°C, recombinant hh4-OT mutant betaP1A) [Chloroflexus aurantiacus]; 4.2 mM-1 s-1 for phenylenolpyruvate (pH 7.3, 24°C, recombinant hh4-OT mutant alphaR12A) [Chloroflexus aurantiacus]; 42 mM-1 s-1 for 2-hydroxy-2,4-hexadienedioate (pH 7.3, 24°C, recombinant hh4-OT mutant alphaR12A) [Chloroflexus aurantiacus]; 70 mM-1 s-1 for phenylenolpyruvate (pH 7.3, 24°C, recombinant hh4-OT mutant betaR39A) [Chloroflexus aurantiacus]; 86 mM-1 s-1 for phenylenolpyruvate (pH 7.3, 24°C, recombinant hh4-OT mutant betaR11A) [Chloroflexus aurantiacus]; 110 mM-1 s-1 for phenylenolpyruvate (pH 7.3, 24°C, recombinant wild-type hh4-OT) [Chloroflexus aurantiacus]; 190 mM-1 s-1 for 2-hydroxy-2,4-hexadienedioate (pH 7.3, 24°C, recombinant hh4-OT mutant alphaR40A) [Chloroflexus aurantiacus]; 290 mM-1 s-1 for phenylenolpyruvate (pH 7.3, 24°C, recombinant hh4-OT mutant alphaR40A) [Chloroflexus aurantiacus]; 2100 mM-1 s-1 for 2-hydroxy-2,4-hexadienedioate (pH 7.3, 24°C, recombinant hh4-OT mutant betaP1A) [Chloroflexus aurantiacus]; 5400 mM-1 s-1 for 2-hydroxy-2,4-hexadienedioate (pH 7.3, 24°C, recombinant hh4-OT mutant betaR39A) [Chloroflexus aurantiacus]; 43000 mM-1 s-1 for 2-hydroxy-2,4-hexadienedioate (pH 7.3, 24°C, recombinant wild-type hh4-OT) [Chloroflexus aurantiacus]; 51000 mM-1 s-1 for 2-hydroxy-2,4-hexadienedioate (pH 7.3, 24°C, recombinant hh4-OT mutant betaR11A) [Chloroflexus aurantiacus]
Function: evolution (the enzyme is a member of the tautomerase superfamily) [Chloroflexus aurantiacus]; the fully functional enzyme requires both subunits, active site structure and function of hh4-OT, overview. Three type II sites are formed at the other end of the heterodimeric unit interface around betaPro-1. As with the type I sites, two of the type II active site sides are composed of loops, but these loops are contributed from different subunits, that is, the alphaA'beta2' loop in the beta-subunit and the beta1alphaA loop in the alpha-subunit. The third side of the type II active site is composed of the intramonomeric alpha-subunit beta2-beta3 loop instead of a 310 helix [Chloroflexus aurantiacus]; physiological function (4-oxalocrotonate tautomerase isozymes play prominent roles in the bacterial utilization of aromatic hydrocarbons as sole carbon sources) [Chloroflexus aurantiacus]
Variants: alphaR12A (site-directed mutagenesis, the mutant shows highly reduced catalytic efficiency compared to the wild-type hh4-OT) [Chloroflexus aurantiacus]; alphaR40A (site-directed mutagenesis, the mutant shows reduced catalytic efficiency compared to the wild-type hh4-OT) [Chloroflexus aurantiacus]; betaP1A (site-directed mutagenesis, the mutant shows highly reduced catalytic efficiency compared to the wild-type hh4-OT) [Chloroflexus aurantiacus]; betaR11A (site-directed mutagenesis, the mutant shows increased catalytic efficiency compared to the wild-type hh4-OT) [Chloroflexus aurantiacus]; betaR39A (site-directed mutagenesis, the mutant shows reduced catalytic efficiency compared to the wild-type hh4-OT) [Chloroflexus aurantiacus]
Subunits: heterohexamer (3* 7730, alpha-subunit, + 3 * 7963, beta-subunit, mass spectrometry, 3 * 7732, alpha-subunit + 3 * 8096, beta-subunit, sequence calculation, functional heterohexamer OT, hh4-OT, composed of three alphabeta dimers, the fully functional enzyme requires both subunits) [Chloroflexus aurantiacus]; beta-subunit hh4-OT homology modeling derived from MODELER using the Pseudomonas sp. CF600 4OT isozyme, PDB entry 1OTF [Chloroflexus aurantiacus]
Molecular weight: 7732 Da (3* 7730, alpha-subunit, + 3 * 7963, beta-subunit, mass spectrometry, 3 * 7732, alpha-subunit + 3 * 8096, beta-subunit, sequence calculation, functional heterohexamer OT, hh4-OT, composed of three alphabeta dimers, the fully functional enzyme requires both subunits) [Chloroflexus aurantiacus]; 7963 Da (3* 7730, alpha-subunit, + 3 * 7963, beta-subunit, mass spectrometry, 3 * 7732, alpha-subunit + 3 * 8096, beta-subunit, sequence calculation, functional heterohexamer OT, hh4-OT, composed of three alphabeta dimers, the fully functional enzyme requires both subunits) [Chloroflexus aurantiacus]; 8096 Da (3* 7730, alpha-subunit, + 3 * 7963, beta-subunit, mass spectrometry, 3 * 7732, alpha-subunit + 3 * 8096, beta-subunit, sequence calculation, functional heterohexamer OT, hh4-OT, composed of three alphabeta dimers, the fully functional enzyme requires both subunits) [Chloroflexus aurantiacus]
pH optimum: 7.3 (assay at) [Chloroflexus aurantiacus]
Temperature optimum: 24 °C (assay at) [Chloroflexus aurantiacus]
Thermal stability: higher thermostability of the hh4-OT for stability in the thermophilic environment of the organism, overview [Chloroflexus aurantiacus]
Crystal structure: purified recombinant hh4-OT, by sitting drop vapour diffusion method, 0.001 ml of 20 mg/mL protein in 10 mM Na/KPO4 buffer, pH 7.3, is mixed in a 1:1 ratio with precipitant against a 0.1 ml reservoir solution, and by hanging drop vapor diffusion method with a 0.5 ml reservoir and 0.004 ml hanging drops that contain protein and precipitant, 0.25 M (NH4)2SO4 and 4% PEG 4000, in a 1:1 ratio, 3-5 days, X-ray diffraction structure determination and analysis at 2.41 A resolution [Chloroflexus aurantiacus]
Cloning: cloning of alpha- and beta-subunits of hh4-OT from genomic DNA, recombinant overexpression of wild-type hh4-OT, and of mutants in Escherichia coli [Chloroflexus aurantiacus]
Purification: recombinant hh4-OT wild-type and mutants from Escherichia coli by heat treatment, anion exchange chromatography, and gel-filtration [Chloroflexus aurantiacus]
Names used: 4-OT [Chloroflexus aurantiacus]; 4-oxalocrotonate tautomerase [Chloroflexus aurantiacus]

Whitman, C.; Aird, B.; Gillespie, W.; Stolowich, N. Chemical and enzymatic ketonization of 2-hydroxymuconate, a conjugated enol (1991), J. Am. Chem. Soc., 113, 3154-3162.
Organisms: Pseudomonas putida, Pseudomonas putida mt-2 / ATCC 33015 / DSM 3931 / NCIB 12182 / NCIMB 12182
Natural substrates and products: 2-hydroxymuconate <=> 2-oxo-3-hexenedioate (the conjugated enol, 2-hydroxymuconate is an unusually stable dienol that is reportedly generated in the course of bacterial catabolism of catechol by the enzymes of the meta-fission pathway; product: the dienol ketonizes chemically in aqueous solution and enzymatically by the action of 4-oxalocrotonate tautomerase to either the beta,gamma-unsaturated ketone or its alpha,beta-conjugated isomer 2-oxo-3-trans-hexenedioate) [Pseudomonas putida, Pseudomonas putida mt-2 / ATCC 33015 / DSM 3931 / NCIB 12182 / NCIMB 12182]
Substrates and products: 2-hydroxy-4-trans-hexenedioate -> ? [Pseudomonas putida, Pseudomonas putida mt-2 / ATCC 33015 / DSM 3931 / NCIB 12182 / NCIMB 12182]; 2-hydroxymuconate <=> 2-oxo-3-hexenedioate (ketonization) [Pseudomonas putida, Pseudomonas putida mt-2 / ATCC 33015 / DSM 3931 / NCIB 12182 / NCIMB 12182]; 2-oxo-3-hexenedioate -> 2-oxo-3-trans-hexenedioate [Pseudomonas putida, Pseudomonas putida mt-2 / ATCC 33015 / DSM 3931 / NCIB 12182 / NCIMB 12182]; substrate specificity, overview [Pseudomonas putida, Pseudomonas putida mt-2 / ATCC 33015 / DSM 3931 / NCIB 12182 / NCIMB 12182]
KM: kinetic modeling, overview [Pseudomonas putida]; 0.145 mM for 2-hydroxymuconate (pH 7.3, 30°C) [Pseudomonas putida]; 0.189 mM for 2-oxo-3-hexenedioate (pH 7.3, 30°C) [Pseudomonas putida]
kcat: 139000 s-1 for 2-hydroxymuconate (pH 7.3, 30°C) [Pseudomonas putida]; 288000 s-1 for 2-oxo-3-hexenedioate (pH 7.3, 30°C) [Pseudomonas putida]
kcat/KM: 957000 mM-1 s-1 for 2-hydroxymuconate (pH 7.3, 30°C) [Pseudomonas putida]; 1520000 mM-1 s-1 for 2-oxo-3-hexenedioate (pH 7.3, 30°C) [Pseudomonas putida]
Function: immediate nonenzymatic conversion of 2-oxo-3-hexenedioate to 2-hydroxy-3-trans-hexenedioate with NaBH4. Rate constants for the nonenzymatic phosphate-catalyzed ketonization of 2-hydroxymuconate, overview [Pseudomonas putida]; physiological function (4-oxalocrotonate tautomerase is an extremely efficient catalyst apparently processing either isomer near the diffusion control limit of a small molecule and an enzyme) [Pseudomonas putida]
pH optimum: 7.3 (assay at) [Pseudomonas putida]
Temperature optimum: 30 °C (assay at) [Pseudomonas putida]
Cloning: recombinant expression in Escherichia coli [Pseudomonas putida]
Purification: recombinant enzyme from Escherichia coli by ultracentrifugation, two different steps of anion exchange chromatography, hydroxylapatite and hydrophobic interaction chromatography, and gel filtration with alternating steps of ultrafiltration [Pseudomonas putida]
Names used: 4-OT [Pseudomonas putida]; 4-oxalocrotonate tautomerase [Pseudomonas putida]